Organism: Homo sapiens

Steps (the source gives no order; links and order are inferred where one step's product is used by another), forming a cycle whose starting point here is arbitrary:

1. Transfer of SUMO1 from E1 to UBE2I (UBC9)
Reaction: UBE2I + SUMO1:UBA2:SAE1 => UBA2:SAE1 + SUMO1:C93-UBE2I
Takes place in: nucleoplasm
Enzyme or catalyst: UBA2:SAE1, SUMO transferase activity
Activated by: RWDD3
SUMO1 is transferred from cysteine-173 of UBA2 to cysteine-93 of UBC9 (UBE2I) in a transthiolation reaction (Desterro et al. 1999, Okuma et al. 1999, Tatham et al. 2003, Lois and Lima 2005, Wang et al. 2007, Werner et al. 2009). The UbL domain of E1 recruits E2 into proximity for the transfer of SUMO (Lois and Lima 2005, Wang et al. 2009),
RWDD3 (RSUME) increases noncovalent binding of SUMO-1 to Ubc9 and enhances Ubc9 thioester formation (Carbia-Nagashima et al. 2007).
Where:
  SUMO1:UBA2:SAE1 = complex of SAE1, SUMO1:UBA2
  SUMO1:UBA2 = complex of SUMO1-C173-UBA2, UBA2-G97-SUMO1
  SUMO1-C173-UBA2: with S-(glycyl)-L-cysteine (Cys-Gly) at 173
  UBA2-G97-SUMO1: with S-(glycyl)-L-cysteine (Cys-Gly) at 97
  UBA2:SAE1 = complex of SAE1, UBA2
  SUMO1:C93-UBE2I = complex of SUMO1-C93-UBE2I, UBE2I-G97-SUMO1
  SUMO1-C93-UBE2I: with S-(glycyl)-L-cysteine (Cys-Gly) at 93
  UBE2I-G97-SUMO1: with S-(glycyl)-L-cysteine (Cys-Gly) at 97
Evidence (PubMed): 10187858, 19443651, 19107418, 9920803, 17643372, 15660128, 12641448
Follows, from another pathway: Conjugation of SUMO1 to UBA2:SAE1
Leads to: step 2, step 3
Leads on, in another pathway, to: SUMOylation of HIPK2 with SUMO1; Conjugation of SUMO1 to BRCA1; SUMOylation of XPC with SUMO1; SUMOylation of DAXX with SUMO1; SUMOylation of SRC1 with SUMO1; SUMOylation of AURKA with SUMO1; SUMOylation of RXRA with SUMO1; SUMOylation of PCNA with SUMO1; PIAS4 SUMOylates IKBKG with SUMO1; RANBP2 SUMOylates RANBP2 with SUMO1; TRIM28 SUMOylates TRIM28:ZNF350 with SUMO1; SUMOylation of DDX17 with SUMO1; PIAS1 SUMOylates SATB1 with SUMO1; SUMOylation of NFKB2 with SUMO1; PIAS4 SUMOylates PPARA with SUMO1; Conjugation of SUMO1 to SP100; SUMOylation of HDAC2 with SUMO1; RANBP2 (NUP358) SUMOylates HNRNPC with SUMO1; CBX4 SUMOylates BMI1 in PRC1 with SUMO1; SUMOylation of HDAC1 with SUMO1; PIAS1 SUMOylates SAFB with SUMO1; TOPORS SUMOylates IKBKE with SUMO1; PIAS1,2-1 SUMOylate NR5A2 with SUMO1; SUMOylation of NCOA2 with SUMO1; PIAS2-1 SUMOylates PARK7 with SUMO1; TOPORS SUMOylates SIN3A with SUMO1; Conjugation of SUMO1 to MDM2; PIAS1,3 SUMOylate NRIP1 with SUMO1; SUMOylation of SMRT with SUMO1; PIAS3 SUMOylates PGR with SUMO1; SUMOylation of NFKBIA with SUMO1; CBX4, UHRF2 SUMOylate ZNF131 with SUMO1; UBE2I (UBC9), PIAS1 SUMOylate FOXL2 with SUMO1; SUMOylation of Histone H4 with SUMO1; PRC1 SUMOylates CTBP1 with SUMO1; SUMOylation of TDG with SUMO1; PIAS4 SUMOylates PARP1 with SUMO1; Pc2 SUMOylates FLASH; PIAS1,2-1 SUMOylates XRCC4 with SUMO1; PIAS2-2 SUMOylates SUZ12 with SUMO1; Conjugation of SUMO1 to TP53BP1; CBX4 (Pc2) SUMOylates DNMT3A with SUMO1; PIAS2-2 SUMOylates THRA with SUMO1; PIAS1 SUMOylates NR2C1 (TR2); SUMOylation of ING2 with SUMO1; SUMOylation of UBE2I with SUMO1; PIAS1 SUMOylates NR3C2 (Mineralcorticoid Receptor) with SUMO1; PIAS1,3 SUMOylate MBD1 with SUMO1; SUMOylation of PKR; SUMOylation of NR1H4 with SUMO1; SUMOylation of MDC1 with SUMO1; PIAS1,3 SUMOylate ESR1 with SUMO1; SUMOylation of TFAP2C with SUMO1; PIAS1 SUMOylates THRB with SUMO1; SUMOylation of PPARGC1A with SUMO1; SUMOylation of PIAS4 with SUMO1; RANBP2 SUMOylates PML with SUMO1; PIAS4 SUMOylates HERC2 with SUMO1 at DNA DSBs; SUMOylation of TOP2A with SUMO1; SUMOylation of DNMT3B with SUMO1; SMC5-SMC6 Complex SUMOylates Cohesin with SUMO1; PIAS1,2-1 SUMOylate HIC1 with SUMO1; UBE2I sumoylates MITF-M; Conjugation of SUMO1 to PML; SUMOylation of NOP58 with SUMO1; PIAS3 SUMOylates MITF with SUMO1; SUMOylation of NR3C1 (GR) with SUMO1; CDKN2A (p14-ARF) SUMOylates WRN with SUMO1; SUMOylation of NPM1 with SUMO1; SUMOylation of TFAP2A with SUMO1; CBX4 SUMOylates CBX4 in PRC1 with SUMO1; SUMOylation of CREBBP with SUMO1; PIAS1,PIAS4 SUMOylate FLASH; PIAS2,3,4 SUMOylate RORA with SUMO1; SUMOylation of TOP1 with SUMO1; SUMOylation of MKL1 with SUMO1; SUMOylation of CBX5 with SUMO1; PIAS1,2-2 SUMOylate PPARG with SUMO1; RANBP2 SUMOylates HDAC4 with SUMO1; SUMOylation of DDX5 with SUMO1; Conjugation of SUMO1 to RANGAP1; PIAS4 SUMOylates HERC2 with SUMO1; PIAS4 SUMOylates VHL with SUMO1; SUMOylation of TOP2B with SUMO1; PIAS4 SUMOylates RNF168 with SUMO1; SUMOylation of TFAP2B with SUMO1; SUMOylation of RAD52 with SUMO1; SUMOylation of TOPORS with SUMO1; SUMOylation of EP300 with SUMO1; PIAS1 SUMOylates SP3 with SUMO1; PIAS1,2-1 SUMOylates AR with SUMO1; PIAS1,3 SUMOylates NR5A1 with SUMO1; ZBED1 (DREF) SUMOylates CHD3 with SUMO1; SUMOyation of DNMT1 with SUMO1

2. Transfer of SUMO3 from E1 to UBE2I (UBC9)
Reaction: UBE2I + SUMO3:UBA2:SAE1 => UBA2:SAE1 + SUMO3:UBE2I
Takes place in: nucleoplasm
Enzyme or catalyst: UBA2:SAE1, SUMO transferase activity
SUMO3 is transferred from cysteine-173 of UBA2 to cysteine-93 of UBC9 (UBE2I) in a transthiolation reaction (Tatham et al. 2001, Werner et al. 2009).
Where:
  SUMO3:UBA2:SAE1 = complex of SUMO3:UBA2, SAE1
  SUMO3:UBA2 = complex of SUMO3-C173-UBA2, UBA2-G92-SUMO3
  SUMO3-C173-UBA2: with S-(glycyl)-L-cysteine (Cys-Gly) at 173
  UBA2-G92-SUMO3: with S-(glycyl)-L-cysteine (Cys-Gly) at 92
  SUMO3:UBE2I = complex of SUMO3-C93-UBE2I, UBE2I-G92-SUMO3
  SUMO3-C93-UBE2I: with S-(glycyl)-L-cysteine (Cys-Gly) at 93
  UBE2I-G92-SUMO3: with S-(glycyl)-L-cysteine (Cys-Gly) at 92
Evidence (PubMed): 11451954, 19107418
Follows, from another pathway: Conjugation of SUMO3 to UBA2:SAE1
Leads to: step 1, step 3
Leads on, in another pathway, to: Conjugation of SUMO3 to PML; CBX4 (Pc2) SUMOylates CETN2 with SUMO2,3; Conjugation of SUMO2,3 to TP53; PIAS4 SUMOylates PARP1 with SUMO2,3; SUMOylation of NPM1 with SUMO2,3; HDAC4 SUMOylates NR1H2 (LXRbeta) with SUMO2,3; PIAS3 SUMOylates RELA with SUMO3; SUMOylation of Histone H4 with SUMO3; PIAS2-2 SUMOylates THRA with SUMO3; PIAS4 SUMOylates TOP2A with SUMO2,3; PIAS4 SUMOylates NR4A2 with SUMO2,3; RANBP2 SUMOylates CDCA8 (Borealin) and PIAS3 SUMOylates AURKB (Aurora-B); PIAS1 SUMOylates SAFB with SUMO2,3; SUMOylation of MDC1 with SUMO2,3; PIAS1,3,4 SUMOylate MTA1 with SUMO2,3; PIAS1 SUMOylates SATB1 with SUMO2,3; SUMOylation of BLM with SUMO2,3; PIAS1 SUMOylates SATB2 with SUMO3; SUMOylation of TDG with SUMO2,3; SUMOylation of RPA1 (RPA70) with SUMO2,3; HDAC4 SUMOylates NR1H3 (LXRalpha) with SUMO2,3; SUMOylation of NR1I2 with SUMO3; Conjugation of SUMO2,3 to BRCA1; PIAS1 SUMOylates THRB with SUMO3; RANBP2 SUMOylates TOP2A with SUMO1; RANBP2 SUMOylates HDAC4 with SUMO2,3; PRC1 SUMOylates CTBP1 with SUMO2,3

3. Transfer of SUMO2 from E1 to UBE2I (UBC9)
Reaction: UBE2I + SUMO2:UBA2:SAE1 => UBA2:SAE1 + SUMO2:UBE2I
Takes place in: nucleoplasm
Enzyme or catalyst: UBA2:SAE1, SUMO transferase activity
SUMO2 is transferred from cysteine-173 of UBA2 to cysteine-93 of UBC9 (UBE2I) in a transthiolation reaction (Tatham et al. 2001, Werner et al. 2009).
Where:
  SUMO2:UBA2:SAE1 = complex of SUMO2:UBA2, SAE1
  SUMO2:UBA2 = complex of SUMO2-C173-UBA2, UBA2-G93-SUMO2
  SUMO2-C173-UBA2: with S-(glycyl)-L-cysteine (Cys-Gly) at 173
  UBA2-G93-SUMO2: with S-(glycyl)-L-cysteine (Cys-Gly) at 93
  SUMO2:UBE2I = complex of UBE2I-G93-SUMO2, SUMO2-C93-UBE2I
  UBE2I-G93-SUMO2: with S-(glycyl)-L-cysteine (Cys-Gly) at 93
  SUMO2-C93-UBE2I: with S-(glycyl)-L-cysteine (Cys-Gly) at 93
Evidence (PubMed): 11451954, 19107418
Follows, from another pathway: Conjugation of SUMO2 to UBA2:SAE1
Leads to: step 1, step 2
Leads on, in another pathway, to: PIAS4 SUMOylates VDR with SUMO2; CBX4 (Pc2) SUMOylates CETN2 with SUMO2,3; Conjugation of SUMO2,3 to TP53; PIAS4 SUMOylates PARP1 with SUMO2,3; Conjugation of SUMO2 to SP100; SUMOylation of NPM1 with SUMO2,3; HDAC4 SUMOylates NR1H2 (LXRbeta) with SUMO2,3; RANBP2 SUMOylates RANBP2 with SUMO2; SUMOylation of NOP58 with SUMO2; PIAS4 SUMOylates TOP2A with SUMO2,3; PIAS4 SUMOylates NR4A2 with SUMO2,3; RANBP2 SUMOylates CDCA8 (Borealin) and PIAS3 SUMOylates AURKB (Aurora-B); PIAS1 SUMOylates SAFB with SUMO2,3; SUMOylation of MDC1 with SUMO2,3; PIAS1,3,4 SUMOylate MTA1 with SUMO2,3; PIAS1 SUMOylates SATB1 with SUMO2,3; Conjugation of SUMO2 to PML; PIAS1,3 SUMOylates NR5A1 with SUMO2; SUMOylation of BLM with SUMO2,3; SUMOylation of TDG with SUMO2,3; SUMOylation of PKR; SUMOylation of RPA1 (RPA70) with SUMO2,3; HDAC4 SUMOylates NR1H3 (LXRalpha) with SUMO2,3; PIAS1 SUMOylates SP3 with SUMO2; SUMOylation of RARA with SUMO2; PIAS1 SUMOylates L3MBTL2 with SUMO2; Conjugation of SUMO2,3 to BRCA1; PIAS1 SUMOylates DDX5 with SUMO2; RANBP2 SUMOylates TOP2A with SUMO1; CBX4 (Pc2) SUMOylates HNRNPK with SUMO2; RANBP2 SUMOylates HDAC4 with SUMO2,3; PIAS2,3,4 SUMOylate RORA with SUMO2; PRC1 SUMOylates CTBP1 with SUMO2,3

Members (7): RWDD3, SAE1, SUMO1, SUMO2, SUMO3, UBA2, UBE2I

These steps make up the pathway: SUMO is transferred from E1 to E2 (UBE2I, UBC9)
Reactome R-HSA-3065678

Parent pathway: Processing and activation of SUMO

SUMO is transferred from cysteine-173 of UBA2 to cysteine-93 of UBC9 (UBE2I) in a transthiolation reaction (reviewed in Wang and Dasso 2009, Wilkinson and Henley 2010, Hannoun et al. 2010, Gareau and Lima 2010). UBC9 is the only known E2 enzyme for SUMO and on certain substrates such as RanGAP1 may act without the requirement of an E3 ligase.
Evidence (PubMed): 20674646, 21102611, 20462400, 19923268